Curated chemical-gene interactions, Comparative Toxicogenomics Database
Organism: Mesocricetus auratus

Interactions in context:
- [the compound co-treated with Cholesterol, Dietary] results in increased expression of ACACA mRNA (PMID 23691094)
- nuciferine inhibits the reaction [[the compound co-treated with Cholesterol, Dietary] results in increased expression of ACACA mRNA] (PMID 23691094)
- [the compound co-treated with Cholesterol, Dietary] results in decreased secretion of ADIPOQ protein (PMID 23691094)
- nuciferine inhibits the reaction [[the compound co-treated with Cholesterol, Dietary] results in decreased secretion of ADIPOQ protein] (PMID 23691094)
- [the compound co-treated with Cholesterol, Dietary] results in decreased expression of APOB mRNA (PMID 23691094)
- nuciferine inhibits the reaction [[the compound co-treated with Cholesterol, Dietary] results in decreased expression of APOB mRNA] (PMID 23691094)
- [the compound co-treated with Cholesterol, Dietary] results in decreased activity of CAT protein (PMID 23691094)
- nuciferine inhibits the reaction [[the compound co-treated with Cholesterol, Dietary] results in decreased activity of CAT protein] (PMID 23691094)
- [the compound co-treated with Cholesterol, Dietary] results in increased expression of CD36 mRNA (PMID 23691094)
- [the compound co-treated with Cholesterol, Dietary] results in increased expression of CD36 protein (PMID 23691094)
- nuciferine inhibits the reaction [[the compound co-treated with Cholesterol, Dietary] results in increased expression of CD36 mRNA] (PMID 23691094)
- nuciferine inhibits the reaction [[the compound co-treated with Cholesterol, Dietary] results in increased expression of CD36 protein] (PMID 23691094)
- [the compound co-treated with Cholesterol, Dietary] results in decreased expression of CPT1A mRNA (PMID 23691094)
- nuciferine inhibits the reaction [[the compound co-treated with Cholesterol, Dietary] results in decreased expression of CPT1A mRNA] (PMID 23691094)
- [the compound co-treated with Cholesterol, Dietary] results in increased expression of CYP2E1 mRNA (PMID 23691094)
- nuciferine inhibits the reaction [[the compound co-treated with Cholesterol, Dietary] results in increased expression of CYP2E1 mRNA] (PMID 23691094)
- [the compound co-treated with Cholesterol, Dietary] results in increased expression of DGAT2 mRNA (PMID 23691094)
- nuciferine inhibits the reaction [[the compound co-treated with Cholesterol, Dietary] results in increased expression of DGAT2 mRNA] (PMID 23691094)
- [the compound co-treated with Cholesterol, Dietary] results in increased expression of FAS mRNA (PMID 23691094)
- [the compound co-treated with Cholesterol, Dietary] results in increased expression of FAS protein (PMID 23691094)
- nuciferine inhibits the reaction [[the compound co-treated with Cholesterol, Dietary] results in increased expression of FAS mRNA] (PMID 23691094)
- nuciferine inhibits the reaction [[the compound co-treated with Cholesterol, Dietary] results in increased expression of FAS protein] (PMID 23691094)
- [the compound co-treated with Cholesterol, Dietary] results in increased secretion of IL6 protein (PMID 23691094)
- nuciferine inhibits the reaction [[the compound co-treated with Cholesterol, Dietary] results in increased secretion of IL6 protein] (PMID 23691094)
- [the compound co-treated with Cholesterol, Dietary] results in increased secretion of INS protein (PMID 23691094)
- nuciferine inhibits the reaction [[the compound co-treated with Cholesterol, Dietary] results in increased secretion of INS protein] (PMID 23691094)
- [the compound co-treated with Cholesterol, Dietary] results in increased secretion of LEP protein (PMID 23691094)
- nuciferine inhibits the reaction [[the compound co-treated with Cholesterol, Dietary] results in increased secretion of LEP protein] (PMID 23691094)
- [the compound co-treated with Cholesterol, Dietary] results in increased expression of LPL mRNA (PMID 23691094)
- nuciferine inhibits the reaction [[the compound co-treated with Cholesterol, Dietary] results in increased expression of LPL mRNA] (PMID 23691094)
- [the compound co-treated with Cholesterol, Dietary] results in decreased expression of MTTP mRNA (PMID 23691094)
- nuciferine inhibits the reaction [[the compound co-treated with Cholesterol, Dietary] results in decreased expression of MTTP mRNA] (PMID 23691094)
- [the compound co-treated with Cholesterol, Dietary] results in increased expression of NR1H3 mRNA (PMID 23691094)
- nuciferine inhibits the reaction [[the compound co-treated with Cholesterol, Dietary] results in increased expression of NR1H3 mRNA] (PMID 23691094)
- [the compound co-treated with Cholesterol, Dietary] results in decreased expression of PPARA mRNA (PMID 23691094)
- [the compound co-treated with Cholesterol, Dietary] results in decreased expression of PPARA protein (PMID 23691094)
- nuciferine inhibits the reaction [[the compound co-treated with Cholesterol, Dietary] results in decreased expression of PPARA mRNA] (PMID 23691094)
- nuciferine inhibits the reaction [[the compound co-treated with Cholesterol, Dietary] results in decreased expression of PPARA protein] (PMID 23691094)
- [the compound co-treated with Cholesterol, Dietary] results in increased expression of PPARG mRNA (PMID 23691094)
- nuciferine inhibits the reaction [[the compound co-treated with Cholesterol, Dietary] results in increased expression of PPARG mRNA] (PMID 23691094)
- [the compound co-treated with Cholesterol, Dietary] results in increased expression of SCD mRNA (PMID 23691094)
- nuciferine inhibits the reaction [[the compound co-treated with Cholesterol, Dietary] results in increased expression of SCD mRNA] (PMID 23691094)
- [the compound co-treated with Cholesterol, Dietary] results in increased expression of SREBF1 mRNA (PMID 23691094)
- [the compound co-treated with Cholesterol, Dietary] results in increased expression of SREBF1 protein (PMID 23691094)
- nuciferine inhibits the reaction [[the compound co-treated with Cholesterol, Dietary] results in increased expression of SREBF1 mRNA] (PMID 23691094)
- nuciferine inhibits the reaction [[the compound co-treated with Cholesterol, Dietary] results in increased expression of SREBF1 protein] (PMID 23691094)
- [the compound co-treated with Cholesterol, Dietary] results in increased expression of TNF mRNA (PMID 23691094)
- [the compound co-treated with Cholesterol, Dietary] results in increased secretion of TNF protein (PMID 23691094)
- nuciferine inhibits the reaction [[the compound co-treated with Cholesterol, Dietary] results in increased expression of TNF mRNA] (PMID 23691094)
- nuciferine inhibits the reaction [[the compound co-treated with Cholesterol, Dietary] results in increased secretion of TNF protein] (PMID 23691094)

Effects on cell and tissue processes:
- [[the compound co-treated with Cholesterol, Dietary] results in increased cell death] which results in increased inflammatory response, in Liver (PMID 23691094)
- nuciferine inhibits the reaction [[[the compound co-treated with Cholesterol, Dietary] results in increased cell death] which results in increased inflammatory response], in Liver (PMID 23691094)
- [[the compound co-treated with Cholesterol, Dietary] affects cholesterol metabolic process] which results in increased secretion of Cholesterol, in Serum (PMID 23691094)
- nuciferine inhibits the reaction [[[the compound co-treated with Cholesterol, Dietary] affects cholesterol metabolic process] which results in increased secretion of Cholesterol], in Serum (PMID 23691094)
- [[the compound co-treated with Cholesterol, Dietary] affects fatty acid metabolic process] which results in increased secretion of Fatty Acids, Nonesterified, in Serum (PMID 23691094)
- nuciferine inhibits the reaction [[[the compound co-treated with Cholesterol, Dietary] affects fatty acid metabolic process] which results in increased secretion of Fatty Acids, Nonesterified], in Serum (PMID 23691094)
- [the compound co-treated with Cholesterol, Dietary] results in increased lipid droplet formation, in Liver (PMID 23691094)
- nuciferine inhibits the reaction [[the compound co-treated with Cholesterol, Dietary] results in increased lipid droplet formation], in Liver (PMID 23691094)
- [[the compound co-treated with Cholesterol, Dietary] results in increased negative regulation of catalase activity] which results in decreased activity of CAT protein, in Serum (PMID 23691094)
- nuciferine inhibits the reaction [[[the compound co-treated with Cholesterol, Dietary] results in increased negative regulation of catalase activity] which results in decreased activity of CAT protein], in Serum (PMID 23691094)
- [the compound co-treated with Cholesterol, Dietary] results in increased negative regulation of superoxide dismutase activity, in Serum (PMID 23691094)
- nuciferine inhibits the reaction [[the compound co-treated with Cholesterol, Dietary] results in increased negative regulation of superoxide dismutase activity], in Serum (PMID 23691094)
- [the compound co-treated with Cholesterol, Dietary] results in increased positive regulation of adipose tissue development, in Epididymis, Adipose Tissue, White (PMID 23691094)
- nuciferine inhibits the reaction [[the compound co-treated with Cholesterol, Dietary] results in increased positive regulation of adipose tissue development], in Epididymis, Adipose Tissue, White (PMID 23691094)
- [[the compound co-treated with Cholesterol, Dietary] results in increased positive regulation of insulin secretion] which results in increased secretion of INS protein, in Serum (PMID 23691094)
- nuciferine inhibits the reaction [[[the compound co-treated with Cholesterol, Dietary] results in increased positive regulation of insulin secretion] which results in increased secretion of INS protein], in Serum (PMID 23691094)
- [[the compound co-treated with Cholesterol, Dietary] affects triglyceride metabolic process] which results in increased secretion of Triglycerides, in Serum (PMID 23691094)
- nuciferine inhibits the reaction [[[the compound co-treated with Cholesterol, Dietary] affects triglyceride metabolic process] which results in increased secretion of Triglycerides], in Serum (PMID 23691094)

Compound: lard (MeSH C029310)
